Pathway: glycolysis
Organism: Burkholderia pseudomallei (strain 1710b)

Class: Carbohydrate degradation

Sub-pathway: D-glyceraldehyde 3-phosphate and glycerone phosphate from D-glucose
Step 2 of 4: Glucose-6-phosphate isomerase, gene pgi (BURPS1710b_2466), UniProt Q3JRE2, EC 5.3.1.9
  alpha-D-glucose 6-phosphate = beta-D-fructose 6-phosphate [RHEA:11816]
  Location: Cytoplasm
  Evidence for the pathway: by sequence model

Sub-pathway: pyruvate from D-glyceraldehyde 3-phosphate
Step 3 of 5: 2,3-bisphosphoglycerate-dependent phosphoglycerate mutase, gene gpmA (BURPS1710b_0662), UniProt Q3JWH7, EC 5.4.2.11
  (2R)-2-phosphoglycerate = (2R)-3-phosphoglycerate [RHEA:15901]
  Function: Catalyzes the interconversion of 2-phosphoglycerate and 3-phosphoglycerate.
  Evidence for the pathway: by sequence model
Step 4 of 5: Enolase, gene eno (BURPS1710b_2711), UniProt Q3JQQ6, EC 4.2.1.11
  (2R)-2-phosphoglycerate = phosphoenolpyruvate + H2O [RHEA:10164]
  Cofactors: Mg(2+)
  Location: Cytoplasm. Secreted. Cell surface
  Function: Catalyzes the reversible conversion of 2-phosphoglycerate (2-PG) into phosphoenolpyruvate (PEP). It is essential for the degradation of carbohydrates via glycolysis.
  Evidence for the pathway: by sequence model
